Reaction: UDP + a globoside Gb3Cer (d18:1(4E)) = UDP-alpha-D-galactose + a beta-D-Gal-(1->4)-beta-D-Glc-(1<->1)-Cer(d18:1(4E))
Not balanced or not checked.
Compounds:
- UDP (MNXM1102128; chebi:58223), C9H11N2O12P2, charge -3, SMILES O=C1C=CN([C@@H]2O[C@H](COP(=O)([O-])OP(=O)([O-])[O-])[C@@H](O)[C@H]2O)C(=O)N1
- a globoside Gb3Cer (d18:1(4E)) (MNXM1371196; chebi:18313), C37H66NO18*, charge 0, SMILES [*]C(=O)N[C@@H](CO[C@@H]1O[C@H](CO)[C@@H](O[C@@H]2O[C@H](CO)[C@H](O[C@H]3O[C@H](CO)[C@H](O)[C@H](O)[C@H]3O)[C@H](O)[C@H]2O)[C@H](O)[C@H]1O)[C@H](O)/C=C/CCCCCCCCCCCCC
- UDP-alpha-D-galactose (MNXM1104754; chebi:66914), C15H22N2O17P2, charge -2, SMILES O=C1C=CN([C@@H]2O[C@H](COP(=O)([O-])OP(=O)([O-])O[C@H]3O[C@H](CO)[C@H](O)[C@H](O)[C@H]3O)[C@@H](O)[C@H]2O)C(=O)N1
- a beta-D-Gal-(1->4)-beta-D-Glc-(1<->1)-Cer(d18:1(4E)) (MNXM1108011; chebi:17950), C31H56NO13*, charge 0, SMILES [*]C(=O)N[C@@H](CO[C@@H]1O[C@H](CO)[C@@H](O[C@@H]2O[C@H](CO)[C@H](O)[C@H](O)[C@H]2O)[C@H](O)[C@H]1O)[C@H](O)/C=C/CCCCCCCCCCCCC

The same reaction in each source database:
- Rhea: a beta-D-Gal-(1->4)-beta-D-Glc-(1<->1)-Cer(d18:1(4E)) + UDP-alpha-D-galactose = a globoside Gb3Cer (d18:1(4E)) + UDP + H(+)

Names: lactosylceramide 4-alpha-galactosyltransferase
EC numbers: 2.4.1.228 (lactosylceramide 4-alpha-galactosyltransferase)
Source identifiers: Rhea 11924
MetaNetX MNXR165498
